# lysG regulon

Organism: Corynebacterium glutamicum ATCC 13032
Source: CoryneRegNet 7

Activated targets (1):
- lysE (cg1424): site tgaatggggttca, experimental, PMID 11429454, 8971704

Repressed targets (1):
- lysG (cg1425): site tgaaccccattca, predicted

Regulator gene: cg1425
